# IL4
Organism: Homo sapiens
Source: CellChatDB complex, pathway

Members (8):
1. CSF2, IL13, IL13RA1, IL13RA2, IL3, IL4, IL4R, IL5